dnaaf2 (ZFIN:ZDB-GENE-050809-128)
Organism: Danio rerio
Type: Gene Ontology causal activity model

Annotated activities:
- dnaaf2 has no recorded molecular function [GO_REF:0000015]
- dnaaf2 acts causally upstream of or within axonemal dynein complex assembly [PMID 29741156]